# Targets of PDC2

Organism: Saccharomyces cerevisiae S288C
Source: Saccharomyces Genome Database

Activated targets (14):
- PHO3 (YBR092C), acid phosphatase PHO3: Northern assay
- THI2 (YBR240C), Thi2p: Northern assay, cellular response to vitamin B1 starvation
- PET18 (YCR020C), Pet18p: Northern assay, cellular response to vitamin B1 starvation; Northern assay
- THI13 (YDL244W), 4-amino-5-hydroxymethyl-2-methylpyrimidine phosphate synthase: Northern assay, cellular response to vitamin B1 starvation; Northern assay
- THI74 (YDR438W), Thi74p: Northern assay, cellular response to vitamin B1 starvation
- THI5 (YFL058W), 4-amino-5-hydroxymethyl-2-methylpyrimidine phosphate synthase: Northern assay, cellular response to vitamin B1 starvation; Northern assay
- THI4 (YGR144W), thiamine thiazole synthase: Northern assay, cellular response to vitamin B1 starvation; Northern assay
- FSH1 (YHR049W), putative serine hydrolase: Northern assay
- THI73 (YLR004C), Thi73p: Northern assay, cellular response to vitamin B1 starvation
- PDC1 (YLR044C), indolepyruvate decarboxylase 1: Northern assay, cellular response to vitamin B1 starvation
- PDC5 (YLR134W), indolepyruvate decarboxylase 5: Northern assay
- THI7 (YLR237W), thiamine transporter THI7: Northern assay, cellular response to vitamin B1 starvation; Northern assay
- THI20 (YOL055C), trifunctional hydroxymethylpyrimidine kinase/phosphomethylpyrimidine kinase/thiaminase: Northern assay, cellular response to vitamin B1 starvation; Northern assay
- THI6 (YPL214C), bifunctional hydroxyethylthiazole kinase/thiamine-phosphate diphosphorylase: Northern assay, cellular response to vitamin B1 starvation

Regulator gene: YDR081C, Pdc2p
